1-18:0-2-18:3-phosphatidate (cpd25126) in ModelSEED biochemistry

formula C39H69O8P, charge -2, mass 698.0; SMILES CC/C=C\C/C=C\C/C=C\CCCCCCCC(=O)O[C@H](COC(=O)CCCCCCCCCCCCCCCCC)COP(=O)([O-])[O-]; InChIKey WLAJOQDBQVGQMM-JTIFTRAISA-L

Synonyms: 1-18:0-2-18:3-phosphatidic acid; 1-octadecanoyl-2-(9Z,12Z,15Z-octadecatrienoyl)-sn-glycero-3-phosphate; 18:0-18:3-PA

MetaCyc CPD-8269

Formed in:
- H2O [inside] + ATP [inside] + 1-18:0-2-18:3-phosphatidate [inside] => ADP [inside] + Phosphate [inside] + H+ [inside] + 1-18:0-2-18:3-phosphatidate [outside] (rxn18233, EC 3.6.3.1)